Organism: Rhodopseudomonas palustris (strain TIE-1)

Sub-pathway: CMP-3-deoxy-D-manno-octulosonate from 3-deoxy-D-manno-octulosonate and CTP
Step 1 of 1: 3-deoxy-manno-octulosonate cytidylyltransferase, gene kdsB (Rpal_4216), UniProt B3QGN5, EC 2.7.7.38
  3-deoxy-alpha-D-manno-oct-2-ulosonate + CTP = CMP-3-deoxy-beta-D-manno-octulosonate + diphosphate [RHEA:23448]
  Location: Cytoplasm
  Evidence for the pathway: by sequence model

Pathway: CMP-3-deoxy-D-manno-octulosonate biosynthesis (nucleotide-sugar biosynthesis) in Rhodopseudomonas palustris (strain TIE-1).
